FANCD2-BRCA2
Signalling relations curated in SPIKE. Organism: Homo sapiens.
INVOLVED IN HOMOLOGOUS RECOMBINATION

- Complex with members: FANCD2, BRCA2